L-valine biosynthesis in Haemophilus influenzae (strain ATCC 51907 / DSM 11121 / KW20 / Rd)

Class: Amino-acid biosynthesis

Sub-pathway: L-valine from pyruvate
Step 1 of 4: Acetolactate synthase small subunit, gene ilvH (HI_1584), UniProt P45260, EC 2.2.1.6
  2 pyruvate + H(+) = (2S)-2-acetolactate + CO2 [RHEA:25249]
Step 1 of 4: Acetolactate synthase large subunit, gene ilvI (HI_1585), UniProt P45261, EC 2.2.1.6
  2 pyruvate + H(+) = (2S)-2-acetolactate + CO2 [RHEA:25249]
  Cofactors: Mg(2+), thiamine diphosphate
Step 2 of 4: Ketol-acid reductoisomerase (NADP(+)), gene ilvC (HI_0682), UniProt P44822, EC 1.1.1.86
  (2R)-2,3-dihydroxy-3-methylbutanoate + NADP(+) = (2S)-2-acetolactate + NADPH + H(+) [RHEA:22068]
  (2R,3R)-2,3-dihydroxy-3-methylpentanoate + NADP(+) = (S)-2-ethyl-2-hydroxy-3-oxobutanoate + NADPH + H(+) [RHEA:13493]
  Cofactors: Mg(2+)
  Evidence for the pathway: by sequence model
Step 3 of 4: Dihydroxy-acid dehydratase, gene ilvD (HI_0738), UniProt P44851, EC 4.2.1.9
  (2R)-2,3-dihydroxy-3-methylbutanoate => 3-methyl-2-oxobutanoate + H2O [RHEA:24809]
  (2R,3R)-2,3-dihydroxy-3-methylpentanoate => (S)-3-methyl-2-oxopentanoate + H2O [RHEA:27694]
  Cofactors: [2Fe-2S] cluster, Mg(2+)
  Evidence for the pathway: by sequence model
Step 4 of 4: Branched-chain-amino-acid aminotransferase, gene ilvE (HI_1193), UniProt P54689, EC 2.6.1.42
  L-leucine + 2-oxoglutarate = 4-methyl-2-oxopentanoate + L-glutamate [RHEA:18321]
  L-isoleucine + 2-oxoglutarate = (S)-3-methyl-2-oxopentanoate + L-glutamate [RHEA:24801]
  L-valine + 2-oxoglutarate = 3-methyl-2-oxobutanoate + L-glutamate [RHEA:24813]
  Cofactors: pyridoxal 5'-phosphate
  Function: Acts on leucine, isoleucine and valine.
